# Tenofovir
KEGG compound C17407

Properties:
Formula: C9H14N5O4P
Exact mass: 287.0783
Mol weight: 287.21

Classification:
Prodrugs [br08324.html]

Cross-references:
CAS: 147127-20-6
PubChem: 336445146
PDB-CCD: TFO[PDBj]
